Data on one enzyme class from the literature (BRENDA) (part 1 of 3)
Reaction: Atrazine + H2O = 4-(ethylamino)-2-hydroxy-6-(isopropylamino)-1,3,5-triazine + chloride

Reaction and mechanism:
- atrazine + H2O = hydroxyatrazine + chloride (catalytic mechanism, the Glu241 side chain provides a proton to N-1 of the s-triazine substrate to facilitate nucleophilic displacement at the adjacent C-2, overview); Paenarthrobacter aurescens [Seffernick 2010]
- atrazine + H2O = hydroxyatrazine + chloride (two plausible reaction mechanisms are proposed involving either bidentate (a) or mondentate (b) coordination of the atrazine Cl atom to the Fe2+ centre of the AtzA active site, comparisons, overview); Pseudomonas sp. [Peat 2015]

Natural substrates and products:
- no activity with melamine and ammeline; Pseudomonas sp. [Seffernick 2001]
- atrazine + H2O -> 4-(ethylamino)-2-hydroxy-6-(isopropylamino)-1,3,5-triazine + chloride; Pseudomonas sp. [Peat 2015, Wang 2013, Vail 2015]
- atrazine + H2O -> 4-(ethylamino)-2-hydroxy-6-(isopropylamino)-1,3,5-triazine + HCl; Pseudomonas sp., Arthrobacter sp. [De Souza 1995, De Souza 1996, Vaishampayan 2007]
- atrazine + H2O -> 4-(ethylamino)-2-hydroxy-6-(isopropylamino)-1,3,5-triazine + HCl (6-chloro-N2-ethyl-N4-isopropyl-1,3,5-triazine-2,4-diamine, herbicide); Escherichia coli, Escherichia coli JM109 [Scott 2009]
- atrazine + H2O -> 4-(ethylamino)-2-hydroxy-6-(isopropylamino)-1,3,5-triazine + HCl (specific for halo-substituted triazine ring compounds, dehalogenation and degradation of the herbicide atrazine); Pseudomonas sp. [Seffernick 2001]
- atrazine + H2O -> hydroxyatrazine + chloride; Haematococcus lacustris [Guo 2016]
- atrazine + H2O -> hydroxyatrazine + chloride (the enzyme is involved in mineralization of atrazine); Pseudomonas sp. EGD-AKN5 [Bhardwaj 2015]
- atrazine + H2O => 4-(ethylamino)-2-hydroxy-6-(isopropylamino)-1,3,5-triazine + HCl (catabolic atrazine degradation pathway, overview, dechlorination); Pseudomonas sp. [Seffernick 2002]
- hydroxyatrazine + H2O -> N-isopropylammelide + ethylamine; Pseudomonas sp. [Seffernick 2007]

Substrates and products:
- AtzA can only hydrolyze triazine halides. The relatively high Km of AtzA, which is greater than the water solubility of atrazine, leads to a less efficient catalytic rate by the enzyme compared to the alternative dimeric chlorohydrolase TrzN; Pseudomonas sp. [Peat 2015]
- 2,4-di(N-isobutylamino)-6-hydroxy-1,3,5-triazine + H2O -> 6-[(2-methylpropyl)amino]-1,3,5-triazine-2,4-diol + isobutylamine; Pseudomonas sp. [Seffernick 2007]
- 2,4-di(N-secbutylamino)-6-hydroxy-1,3,5-triazine + H2O -> 6-[(1-methylpropyl)amino]-1,3,5-triazine-2,4-diol + butan-2-amine; Pseudomonas sp. [Seffernick 2007]
- 2,4-di(N-tertbutylamino)-6-hydroxy-1,3,5-triazine + H2O -> 6-(tert-butylamino)-1,3,5-triazine-2,4-diol + tert-butylamine; Pseudomonas sp. [Seffernick 2007]
- 2,4-diamino-6-hydroxy-1,3,5-triazine + H2O -> 6-amino-1,3,5-triazine-2,4-diol + NH3; Pseudomonas sp. [Seffernick 2007]
- 2,4-diethylamino-6-hydroxy-1,3,5-triazine + H2O -> 6-(methylamino)-1,3,5-triazine-2,4-diol + ethylamine; Pseudomonas sp. [Seffernick 2007]
- 2,4-diisopropylamino-6-hydroxy-1,3,5-triazine + H2O -> 6-[(1-methylethyl)amino]-1,3,5-triazine-2,4-diol + propan-2-amine; Pseudomonas sp. [Seffernick 2007]
- 2,4-dimethylamino-6-hydroxy-1,3,5-triazine + H2O -> 6-(methylamino)-1,3,5-triazine-2,4-diol + methylamine; Pseudomonas sp. [Seffernick 2007]
- 2-(N-ethyl-N-methylamino)-4-ethylamino-6-hydroxy-1,3,5-triazine + H2O -> 6-[ethyl(methyl)amino]-1,3,5-triazine-2,4-diol + ethylamine; Pseudomonas sp. [Seffernick 2007]
- 2-(N-ethylamino)-4-hydroxy-6-(N-hydroxyethylamino)-1,3,5-triazine + H2O -> 6-[(2-hydroxyethyl)amino]-1,3,5-triazine-2,4-diol + ethylamine; Pseudomonas sp. [Seffernick 2007]
- 2-(N-ethylamino)-4-hydroxy-6-(N-isopropylamino)-1,3,5-triazine + H2O -> 6-(ethylamino)-1,3,5-triazine-2,4-diol + propan-2-amine; Pseudomonas sp. [Seffernick 2007]
- 2-amino-4-chloro-6-hydroxy-1,3,5-triazine + H2O -> 6-amino-1,3,5-triazine-2,4-diol + Cl-; Pseudomonas sp. [Seffernick 2007]
- 2-amino-4-hydroxy-6-(N-hydroxyethylamino)-1,3,5-triazine + H2O -> 6-[(2-hydroxyethyl)amino]-1,3,5-triazine-2,4-diol + NH3; Pseudomonas sp. [Seffernick 2007]
- 2-amino-4-hydroxy-6-(N-isopropylamino)-1,3,5-triazine + H2O -> 6-(isopropylamino)-1,3,5-triazine-2,4-diol + NH3; Pseudomonas sp. [Seffernick 2007]
- 2-amino-6-(N-ethylamino)-4-hydroxy-1,3,5-triazine + H2O -> 6-(ethylamino)-1,3,5-triazine-2,4-diol + NH3; Pseudomonas sp. [Seffernick 2007]
- 2-chloro-4-(N-ethylamino)-6-hydroxy-1,3,5-triazine + H2O -> 6-(ethylamino)-1,3,5-triazine-2,4-diol + Cl-; Pseudomonas sp. [Seffernick 2007]
- 2-chloro-4-hydroxy-6-(N-isopropylamino)-1,3,5-triazine + H2O -> 6-(isopropylamino)-1,3,5-triazine-2,4-diol + Cl-; Pseudomonas sp. [Seffernick 2007]
- 2-hydroxy-4,6-di(N-hydroxyethylamino)-1,3,5-triazine + H2O -> 6-[(2-hydroxyethyl)amino]-1,3,5-triazine-2,4-diol + 2-aminoethanol; Pseudomonas sp. [Seffernick 2007]
- 2-hydroxy-4-(N-isopropylamino)-6-(N-(3-methoxypropyl)amino)-1,3,5-triazine + H2O -> ?; Pseudomonas sp. [Seffernick 2007]
- 6-(ethylamino)-4-(methylamino)-1,3,5-triazin-2-ol + H2O -> 6-(ethylamino)-1,3,5-triazine-2,4-diol + methylamine; Pseudomonas sp. [Seffernick 2007]
- 6-hydroxy-4-(N-isopropylamino)-2-(N-methylamino)-1,3,5-triazine + H2O -> 6-[(1-methylethyl)amino]-1,3,5-triazine-2,4-diol + methylamine; Pseudomonas sp. [Seffernick 2007]
- ametryn + H2O -> 4-(ethylamino)-2-hydroxy-6-(isopropylamino)-1,3,5-triazine + H-S-CH3 (i.e. 2-thiomethyl-4-isopropylamino-6-ethylamino-1,3,5-triazine, a s-triazine herbicide); Paenarthrobacter aurescens, Paenarthrobacter aurescens TC1 [Seffernick 2010]
- atratone + H2O -> 4-(ethylamino)-2-hydroxy-6-(isopropylamino)-1,3,5-triazine + methanol; Paenarthrobacter aurescens, Paenarthrobacter aurescens TC1 [Seffernick 2010]
- atrazine + H2O -> 2-hydroxyatrazine + chloride; Haematococcus lacustris [Guo 2016]
- atrazine + H2O -> 4-(ethylamino)-2-hydroxy-6-(isopropylamino)-1,3,5-triazine + chloride; Pseudomonas sp., Clavibacter michiganese, Clavibacter michiganese ATZ1, Arthrobacter sp., Arthrobacter sp. AD1 [Das 2012, Wang 2010]
- atrazine + H2O -> 4-(ethylamino)-2-hydroxy-6-(isopropylamino)-1,3,5-triazine + chloride (i.e. 2-chloro-4-isopropylamino-6-ethylamino-1,3,5-triazine, a s-triazine herbicide); Paenarthrobacter aurescens, Paenarthrobacter aurescens TC1 [Seffernick 2010]
- atrazine + H2O -> 4-(ethylamino)-2-hydroxy-6-(isopropylamino)-1,3,5-triazine + HCl; Pseudomonas sp., Alcaligenes sp., Agrobacterium tumefaciens, Ralstonia sp., Agrobacterium tumefaciens J14a, Ralstonia sp. M91-3, Alcaligenes sp. SG1, Rhizobium sp., Rhizobium sp. PATR, Nocardioides sp., Nocardioides sp. C190, Thermotoga maritima [De Souza 1998b, Bouquard 1997, Kersante 2006, Satsuma 2006, Scott 2009]
- atrazine + H2O -> 4-(ethylamino)-2-hydroxy-6-(isopropylamino)-1,3,5-triazine + HCl (overview, diverse atrazine derivates, i.e. chlorodialkylamino triazines, tested as substrates); Pseudomonas sp., Alcaligenes sp., Rhizobium sp., Agrobacterium tumefaciens, Ralstonia pickettii, Clavibacter michiganese, Agrobacterium tumefaciens J14a, Alcaligenes sp. SG1, Ralstonia pickettii D, Rhizobium sp. PATR, Clavibacter michiganese ATZ1 [Seffernick 2000]
- atrazine + H2O -> 4-(ethylamino)-2-hydroxy-6-(isopropylamino)-1,3,5-triazine + HCl (specific for halo-substituted triazine ring compounds); Pseudomonas sp. [Seffernick 2001]
- atrazine + H2O -> 4-(ethylamino)-2-hydroxy-6-(isopropylamino)-1,3,5-triazine + HCl (utilization of atrazines with Cl exchanged for F, CN, N3, OCH3, SCH3); Clavibacter michiganese, Clavibacter michiganese ATZ1 [Seffernick 2000]
- atrazine + H2O -> ? (product: following metabolites are detected, hydroxyatrazine, desisopropyl atrazine, N-isopropylammelide); Arthrobacter sp. [Vaishampayan 2007]
- atrazine + H2O -> cyanuric acid + ?; Paenarthrobacter nicotinovorans, Paenarthrobacter nicotinovorans HIM [Aislabie 2005]
- atrazine + H2O -> hydroxyatrazine + chloride; Pseudomonas sp. EGD-AKN5 [Bhardwaj 2015]
- atrazine + H2O => 4-(ethylamino)-2-hydroxy-6-(isopropylamino)-1,3,5-triazine + HCl; Pseudomonas sp., Nocardia sp. [Seffernick 2002, Smith 2005]
- atrazine with Cl to F exchange + H2O -> 4-(ethylamino)-2-hydroxy-6-(isopropylamino)-1,3,5-triazine + HF; Pseudomonas sp., Alcaligenes sp., Rhizobium sp., Agrobacterium tumefaciens, Ralstonia pickettii, Agrobacterium tumefaciens J14a, Alcaligenes sp. SG1, Ralstonia pickettii D, Rhizobium sp. PATR [Seffernick 2000]
- cyanazine + H2O -> 2-{[4-(ethylamino)-6-hydroxy-1,3,5-triazin-2-yl]amino}-2-methylpropanenitrile + HCl; Paenarthrobacter nicotinovorans, Paenarthrobacter nicotinovorans HIM [Aislabie 2005]
- desethylatrazine + H2O -> 2-hydroxy-4-amino-6-(isopropylamino)-1,3,5-triazine + HCl; Pseudomonas sp. [De Souza 1996]
- prometryn + H2O -> ?; Paenarthrobacter nicotinovorans, Paenarthrobacter nicotinovorans HIM [Aislabie 2005]
- propazine + H2O -> 4,6-bis(propan-2-ylamino)-1,3,5-triazin-2-ol + HCl; Paenarthrobacter nicotinovorans, Paenarthrobacter nicotinovorans HIM [Aislabie 2005]
- simazine + H2O -> 4,6-diethylamino-1,3,5-triazine + HCl; Pseudomonas sp., Paenarthrobacter nicotinovorans, Paenarthrobacter nicotinovorans HIM [De Souza 1996, Aislabie 2005]
- terbuthylazine + H2O -> ?; Paenarthrobacter nicotinovorans [Aislabie 2005]

Metals and ions:
- influence of and reconstitution with metals Mn2+, Fe2+, and Co2+, overview; Pseudomonas sp. [Seffernick 2002]
- no metal ions detectable with the enzym expressed in E. coli; Pseudomonas sp. [De Souza 1996]
- Co2+ (activates); Pseudomonas sp. [Seffernick 2002]
- Fe2+ (iron containing metalloenzyme, 1:1 metal to subunit stoichiometry, bound at the active site, activates); Pseudomonas sp. [Seffernick 2002]
- Fe2+ (the AtzA hexamer contains one essential Fe2+ per monomer and active site); Pseudomonas sp. [Peat 2015]
- Fe2+ required; Aminobacter aminovorans [Noor 2014]
- Mn2+ (slightly stimulating); Pseudomonas sp. [Seffernick 2002]
- Zn2+; Pseudomonas sp. [Seffernick 2007]
- Zn2+ (required); Paenarthrobacter aurescens [Seffernick 2010]

Inhibitors (-):
- no inhibition by melamine and 2-chloro-4,6-diamino-S-triazine; Pseudomonas sp. [Seffernick 2001]
- 1,10-phenanthroline (complete inhibition, reversible by addition of Fe2+, Mn2+, or Co2+); Pseudomonas sp. [Seffernick 2002]
- aminotriazine; Pseudomonas sp. [Seffernick 2001]
- Cu2+ (complete inhibition, not due to displacement of the native active site metal ion Fe2+); Pseudomonas sp. [Seffernick 2002]
- Fe3+ (complete inhibition, not due to displacement of the native active site metal ion Fe2+); Pseudomonas sp. [Seffernick 2002]
- Ni2+ (complete inhibition, not due to displacement of the native active site metal ion Fe2+); Pseudomonas sp. [Seffernick 2002]
- oxalic acid (reversible by addition of Fe2+, Mn2+, or Co2+); Pseudomonas sp. [Seffernick 2002]
- Zn2+ (complete inhibition, not due to displacement of the native active site metal ion Fe2+); Pseudomonas sp. [Seffernick 2002]

KM:
- kinetic parameters of diverse mutants relative to the wild-type values, overview; Pseudomonas sp. [Wang 2013]
- reduction in Km observed in the AtzA variants has allowed the full kinetic profile for the AtzA-catalyzed dechlorination of atrazine to be determined for the first time, revealing the hitherto-unreported substrate cooperativity in AtzA; Escherichia coli [Scott 2009]
- 0.02 mM for 2-(N-ethylamino)-4-hydroxy-6-(N-isopropylamino)-1,3,5-triazine (deamination); Pseudomonas sp. [Seffernick 2007]
- 0.02 mM for hydroxyatrazine; Pseudomonas sp. [Seffernick 2007]
- 0.0238 mM for Atrazine; Arthrobacter sp. [Vaishampayan 2007]
- 0.029 mM for 2,4-diisopropylamino-6-hydroxy-1,3,5-triazine (deamination); Pseudomonas sp. [Seffernick 2007]
- 0.04 mM for 6-hydroxy-4-(N-isopropylamino)-2-(N-methylamino)-1,3,5-triazine (deamination); Pseudomonas sp. [Seffernick 2007]
- 0.049 mM for Atrazine (A216A/T217D/T219E/A220A/D250D, site-directed mutagenesis, AtzA-variant 288, kinetic data obtained using 4.6 to 153 microM atrazine and 10 nM enzyme); Escherichia coli [Scott 2009]
- 0.049 mM for Atrazine (T217D/T219E, AtzA mutant, substrate concentration 153 microM, enzyme concentration 10 nM, measuring absorbance of atrazine after reaction with pyridine at 436 nm); Thermotoga maritima [Scott 2009]
- 0.062 mM for Atrazine (A216G/T217D/T219G/A220H/D250D, AtzA mutant, substrate concentration 153 microM, enzyme concentration 10 nM, measuring absorbance of atrazine after reaction with pyridine at 436 nm); Thermotoga maritima [Scott 2009]
- 0.062 mM for Atrazine (A216G/T217D/T219G/A220H/D250D, site-directed mutagenesis, AtzA-variant 734, kinetic data obtained using 4.6 to 153 microM atrazine and 10 nM enzyme); Escherichia coli [Scott 2009]
- 0.067 mM for Atrazine (A216S/T217A/T219P/A220F/D250G, AtzA mutant, substrate concentration 153 microM, enzyme concentration 10 nM, measuring absorbance of atrazine after reaction with pyridine at 436 nm); Thermotoga maritima [Scott 2009]
- 0.067 mM for Atrazine (A216S/T217A/T219P/A220F/D250G, site-directed mutagenesis, AtzA-variant 357, kinetic data obtained using 4.6 to 153 microM atrazine and 10 nM enzyme); Escherichia coli [Scott 2009]
- 0.076 mM for Atrazine (A216A/T217S/T219H/A220G/D250Y, site-directed mutagenesis, AtzA-variant 431, kinetic data obtained using 4.6 to 153 microM atrazine and 10 nM enzyme); Escherichia coli [Scott 2009]
- 0.076 mM for Atrazine (T217S/T219H/A220G/D250Y, AtzA mutant, substrate concentration 153 microM, enzyme concentration 10 nM, measuring absorbance of atrazine after reaction with pyridine at 436 nm); Thermotoga maritima [Scott 2009]
- 0.09 mM for Atrazine (A216G/T217D/T219G/A220H/D250G, site-directed mutagenesis, AtzA-variant 430, kinetic data obtained using 4.6 to 153 microM atrazine and 10 nM enzyme); Escherichia coli [Scott 2009]
- 0.09 mM for Atrazine (Q71R/V58A/R389C/I209M/E317G, pH 7.2, 23°C); Haematococcus lacustris [Guo 2016]
- 0.092 mM for Atrazine (A216S/T217D/T219V/A220H/D250G, AtzA mutant, substrate concentration 153 microM, enzyme concentration 10 nM, measuring absorbance of atrazine after reaction with pyridine at 436 nm); Thermotoga maritima [Scott 2009]
- 0.092 mM for Atrazine (A216S/T217D/T219V/A220H/D250G, site-directed mutagenesis, AtzA-variant 297, kinetic data obtained using 4.6 to 153 microM atrazine and 10 nM enzyme); Escherichia coli [Scott 2009]
- 0.092 mM for Atrazine (A216Y/T217D/T219Y/A220H/D250V, AtzA mutant, substrate concentration 153 microM, enzyme concentration 10 nM, measuring absorbance of atrazine after reaction with pyridine at 436 nm); Thermotoga maritima [Scott 2009]
- 0.092 mM for Atrazine (A216Y/T217D/T219Y/A220H/D250V, site-directed mutagenesis, AtzA-variant 422, kinetic data obtained using 4.6 to 153 microM atrazine and 10 nM enzyme); Escherichia coli [Scott 2009]
- 0.093 mM for Atrazine (A216Y/T217D/A220H/D250E, AtzA mutant, substrate concentration 153 microM, enzyme concentration 10 nM, measuring absorbance of atrazine after reaction with pyridine at 436 nm); Thermotoga maritima [Scott 2009]
- 0.093 mM for Atrazine (A216Y/T217D/T219T/A220H/D250E, site-directed mutagenesis, AtzA best variant consensus, kinetic data obtained using 4.6 to 153 microM atrazine and 10 nM enzyme); Escherichia coli [Scott 2009]
- 0.095 mM for Atrazine (A216G/T217D/T219A/A220V/D250W, AtzA mutant, substrate concentration 153 microM, enzyme concentration 10 nM, measuring absorbance of atrazine after reaction with pyridine at 436 nm); Thermotoga maritima [Scott 2009]
- 0.095 mM for Atrazine (A216G/T217D/T219A/A220V/D250W, site-directed mutagenesis, AtzA-variant 305, kinetic data obtained using 4.6 to 153 microM atrazine and 10 nM enzyme); Escherichia coli [Scott 2009]
- 0.1 mM for Atrazine (A216H/T217A/T219E/A220S/D250S, AtzA mutant, substrate concentration 153 microM, enzyme concentration 10 nM, measuring absorbance of atrazine after reaction with pyridine at 436 nm); Thermotoga maritima [Scott 2009]
- 0.1 mM for Atrazine (A216H/T217A/T219E/A220S/D250S, site-directed mutagenesis, AtzA-variant 662, kinetic data obtained using 4.6 to 153 microM atrazine and 10 nM enzyme); Escherichia coli [Scott 2009]
- 0.105 mM for Atrazine (A216S/T217D/T219G/A220S, AtzA mutant, substrate concentration 153 microM, enzyme concentration 10 nM, measuring absorbance of atrazine after reaction with pyridine at 436 nm); Thermotoga maritima [Scott 2009]
- 0.105 mM for Atrazine (A216S/T217D/T219G/A220S/D250D, site-directed mutagenesis, AtzA-variant 841, kinetic data obtained using 4.6 to 153 microM atrazine and 10 nM enzyme); Escherichia coli [Scott 2009]
- 0.11 mM for Atrazine (D30G/Q91M/T195A/N429S/M99T/R290H, pH 7.2, 23°C); Haematococcus lacustris [Guo 2016]
- 0.12 mM for 2-chloro-4-hydroxy-6-(N-isopropylamino)-1,3,5-triazine (dechlorination); Pseudomonas sp. [Seffernick 2007]
- 0.131 mM for Atrazine (Q71P/D128Y/I194V/T195A/M315I/R389C/H399Q/A470T, pH 7.2, 23°C); Haematococcus lacustris [Guo 2016]
- 0.132 mM for Atrazine (V12C/A139P/M315I/R389C/I393E/L395R/F439L, pH 7.2, 23°C); Haematococcus lacustris [Guo 2016]
- 0.138 mM for Atrazine (D30G/Q71P/R271C/L288Q/M337T/R389C/H399Q/N429S, pH 7.2, 23°C); Haematococcus lacustris [Guo 2016]
- 0.14 mM for Atrazine (V12T/I393G/R389C/L395W/N429S/L446S/V466A, pH 7.2, 23°C); Haematococcus lacustris [Guo 2016]
- 0.142 mM for Atrazine (V12A/Q71T/T121A/A173V/M315I/H399Q/N429S/V466A, pH 7.2, 23°C); Haematococcus lacustris [Guo 2016]
- 0.145 mM for Atrazine (V12A/Q71T/A173V/M315I/H399Q/N429S/V466A, pH 7.2, 23°C); Haematococcus lacustris [Guo 2016]
- 0.146 mM for Atrazine (recombinant wild-type enzyme, pH 7.2, 25°C); Pseudomonas sp. [Wang 2013]
- 0.148 mM for Atrazine (D30G/G147D/G162E/A170V/H406P/V466A, pH 7.2, 23°C); Haematococcus lacustris [Guo 2016]
- 0.149 mM for Atrazine; Pseudomonas sp. [De Souza 1996]
- 0.15 mM for Atrazine (V12A/Q71T/M315I/H399Q/N429S/V466A, pH 7.2, 23°C); Haematococcus lacustris [Guo 2016]
- 0.15 mM for Atrazine (wild-type enzyme, pH 7.2, 23°C); Haematococcus lacustris [Guo 2016]
- 0.153 mM for Atrazine (AtzA wild-type, substrate concentration 153 microM, enzyme concentration 10 nM, measuring absorbance of atrazine after reaction with pyridine at 436 nm); Thermotoga maritima [Scott 2009]
- 0.153 mM for Atrazine (more than 0.153 mM. AtzA wild type, kinetic data obtained using 4.6 to 153 microM atrazine and 10 nM enzyme); Escherichia coli [Scott 2009]
- 0.23 mM for 2-chloro-4-(N-ethylamino)-6-hydroxy-1,3,5-triazine (dechlorination); Pseudomonas sp. [Seffernick 2007]
- 0.9 mM for Atrazine (A216G/T217D/T219G/A220H/D250G, AtzA mutant, substrate concentration 153 microM, enzyme concentration 10 nM, measuring absorbance of atrazine after reaction with pyridine at 436 nm); Thermotoga maritima [Scott 2009]
- 13.3 mM for Atrazine (mutant R325S, pH and temperature not specified in the publication); Paenarthrobacter aurescens [Seffernick 2010]
- 19 mM for Atrazine (wild-type enzyme, pH 7.0, temperature not specified in the publication); Paenarthrobacter aurescens [Seffernick 2010]
- 3.1 mM for Atrazine (mutant E241Q, pH and temperature not specified in the publication); Paenarthrobacter aurescens [Seffernick 2010]
- 3.9 mM for ametryn (wild-type enzyme, pH 7.0, temperature not specified in the publication); Paenarthrobacter aurescens [Seffernick 2010]
- 7.8 mM for ametryn (mutant R325, pH and temperature not specified in the publicationS); Paenarthrobacter aurescens [Seffernick 2010]

kcat:
- 0.0869 s-1 for Atrazine (mutant R325S, pH and temperature not specified in the publication); Paenarthrobacter aurescens [Seffernick 2010]
- 0.137 s-1 for Atrazine (mutant E241Q, pH and temperature not specified in the publication); Paenarthrobacter aurescens [Seffernick 2010]
- 0.467 s-1 for ametryn (mutant R325S, pH and temperature not specified in the publication); Paenarthrobacter aurescens [Seffernick 2010]
- 0.8 s-1 for 2,4-diisopropylamino-6-hydroxy-1,3,5-triazine (deamination); Pseudomonas sp. [Seffernick 2007]
- 1.4 s-1 for 6-hydroxy-4-(N-isopropylamino)-2-(N-methylamino)-1,3,5-triazine (deamination); Pseudomonas sp. [Seffernick 2007]
- 1.49 s-1 for Atrazine (wild-type enzyme, pH 7.0, temperature not specified in the publication); Paenarthrobacter aurescens [Seffernick 2010]
- 1.6 s-1 for 2-chloro-4-(N-ethylamino)-6-hydroxy-1,3,5-triazine (dechlorination); Pseudomonas sp. [Seffernick 2007]
- 1.6 s-1 for Atrazine (recombinant wild-type enzyme, pH 7.2, 25°C); Pseudomonas sp. [Wang 2013]
- 1.66 s-1 for Atrazine (wild-type enzyme, pH 7.2, 23°C); Haematococcus lacustris [Guo 2016]
- 1.67 s-1 for Atrazine (D30G/Q91M/T195A/N429S/M99T/R290H, pH 7.2, 23°C); Haematococcus lacustris [Guo 2016]
- 1.9 s-1 for 2-chloro-4-hydroxy-6-(N-isopropylamino)-1,3,5-triazine (dechlorination); Pseudomonas sp. [Seffernick 2007]
- 11 s-1 for Atrazine; Pseudomonas sp. [De Souza 1996]
- 12.7 s-1 for Atrazine (A216G/T217D/T219G/A220H/D250G, AtzA mutant, substrate concentration 153 microM, enzyme concentration 10 nM, measuring absorbance of atrazine after reaction with pyridine at 436 nm); Thermotoga maritima [Scott 2009]
- 12.7 s-1 for Atrazine (A216G/T217D/T219G/A220H/D250G, site-directed mutagenesis, AtzA-variant 430, kinetic data obtained using 4.6 to 153 microM atrazine and 10 nM enzyme); Escherichia coli [Scott 2009]
- 15.1 s-1 for Atrazine (A216G/T217D/T219G/A220H/D250D, AtzA mutant, substrate concentration 153 microM, enzyme concentration 10 nM, measuring absorbance of atrazine after reaction with pyridine at 436 nm); Thermotoga maritima [Scott 2009]
- 15.1 s-1 for Atrazine (A216G/T217D/T219G/A220H/D250D, site-directed mutagenesis, AtzA-variant 734, kinetic data obtained using 4.6 to 153 microM atrazine and 10 nM enzyme); Escherichia coli [Scott 2009]
- 2.2 s-1 for Atrazine (AtzA wild-type, substrate concentration 153 microM, enzyme concentration 10 nM, measuring absorbance of atrazine after reaction with pyridine at 436 nm); Thermotoga maritima [Scott 2009]
- 2.2 s-1 for Atrazine (more than 0.153 mM. AtzA wild type, kinetic data obtained using 4.6 to 153 microM atrazine and 10 nM enzyme); Escherichia coli [Scott 2009]
- 2.3 s-1 for Atrazine (A216S/T217A/T219P/A220F/D250G, AtzA mutant, substrate concentration 153 microM, enzyme concentration 10 nM, measuring absorbance of atrazine after reaction with pyridine at 436 nm); Thermotoga maritima [Scott 2009]
- 2.3 s-1 for Atrazine (A216S/T217A/T219P/A220F/D250G, site-directed mutagenesis, AtzA-variant 357, kinetic data obtained using 4.6 to 153 microM atrazine and 10 nM enzyme); Escherichia coli [Scott 2009]
- 2.87 s-1 for Atrazine (Q71R/V58A/R389C/I209M/E317G, pH 7.2, 23°C); Haematococcus lacustris [Guo 2016]
- 27.9 s-1 for Atrazine (A216Y/T217D/A220H/D250E, AtzA mutant, substrate concentration 153 microM, enzyme concentration 10 nM, measuring absorbance of atrazine after reaction with pyridine at 436 nm); Thermotoga maritima [Scott 2009]
- 27.9 s-1 for Atrazine (A216Y/T217D/T219T/A220H/D250E, site-directed mutagenesis, AtzA best variant consensus, kinetic data obtained using 4.6 to 153 microM atrazine and 10 nM enzyme); Escherichia coli [Scott 2009]
- 3 s-1 for hydroxyatrazine; Pseudomonas sp. [Seffernick 2007]
- 3.2 s-1 for 2-(N-ethylamino)-4-hydroxy-6-(N-isopropylamino)-1,3,5-triazine (deamination); Pseudomonas sp. [Seffernick 2007]
- 3.81 s-1 for Atrazine (V12C/A139P/M315I/R389C/I393E/L395R/F439L, pH 7.2, 23°C); Haematococcus lacustris [Guo 2016]
- 3.86 s-1 for Atrazine (Q71P/D128Y/I194V/T195A/M315I/R389C/H399Q/A470T, pH 7.2, 23°C); Haematococcus lacustris [Guo 2016]
- 4.06 s-1 for Atrazine (D30G/Q71P/R271C/L288Q/M337T/R389C/H399Q/N429S, pH 7.2, 23°C); Haematococcus lacustris [Guo 2016]
- 4.28 s-1 for Atrazine (V12A/Q71T/A173V/M315I/H399Q/N429S/V466A, pH 7.2, 23°C); Haematococcus lacustris [Guo 2016]
- 4.3 s-1 for Atrazine (A216A/T217D/T219E/A220A/D250D, site-directed mutagenesis, AtzA-variant 288, kinetic data obtained using 4.6 to 153 microM atrazine and 10 nM enzyme); Escherichia coli [Scott 2009]
- 4.3 s-1 for Atrazine (T217D/T219E, AtzA mutant, substrate concentration 153 microM, enzyme concentration 10 nM, measuring absorbance of atrazine after reaction with pyridine at 436 nm); Thermotoga maritima [Scott 2009]
- 4.32 s-1 for Atrazine (V12A/Q71T/M315I/H399Q/N429S/V466A, pH 7.2, 23°C); Haematococcus lacustris [Guo 2016]
- 4.73 s-1 for Atrazine (V12A/Q71T/T121A/A173V/M315I/H399Q/N429S/V466A, pH 7.2, 23°C); Haematococcus lacustris [Guo 2016]
- 4.87 s-1 for Atrazine (D30G/G147D/G162E/A170V/H406P/V466A, pH 7.2, 23°C); Haematococcus lacustris [Guo 2016]
- 5.86 s-1 for Atrazine (V12T/I393G/R389C/L395W/N429S/L446S/V466A, pH 7.2, 23°C); Haematococcus lacustris [Guo 2016]
- 6.04 s-1 for ametryn (wild-type enzyme, pH 7.0, temperature not specified in the publication); Paenarthrobacter aurescens [Seffernick 2010]
- 6.2 s-1 for Atrazine (A216G/T217D/T219A/A220V/D250W, AtzA mutant, substrate concentration 153 microM, enzyme concentration 10 nM, measuring absorbance of atrazine after reaction with pyridine at 436 nm); Thermotoga maritima [Scott 2009]
- 6.2 s-1 for Atrazine (A216G/T217D/T219A/A220V/D250W, site-directed mutagenesis, AtzA-variant 305, kinetic data obtained using 4.6 to 153 microM atrazine and 10 nM enzyme); Escherichia coli [Scott 2009]
- 6.5 s-1 for Atrazine (A216Y/T217D/T219Y/A220H/D250V, AtzA mutant, substrate concentration 153 microM, enzyme concentration 10 nM, measuring absorbance of atrazine after reaction with pyridine at 436 nm); Thermotoga maritima [Scott 2009]
- 6.5 s-1 for Atrazine (A216Y/T217D/T219Y/A220H/D250V, site-directed mutagenesis, AtzA-variant 422, kinetic data obtained using 4.6 to 153 microM atrazine and 10 nM enzyme); Escherichia coli [Scott 2009]
- 6.8 s-1 for Atrazine (A216S/T217D/T219V/A220H/D250G, AtzA mutant, substrate concentration 153 microM, enzyme concentration 10 nM, measuring absorbance of atrazine after reaction with pyridine at 436 nm); Thermotoga maritima [Scott 2009]
- 6.8 s-1 for Atrazine (A216S/T217D/T219V/A220H/D250G, site-directed mutagenesis, AtzA-variant 297, kinetic data obtained using 4.6 to 153 microM atrazine and 10 nM enzyme); Escherichia coli [Scott 2009]
- 7.4 s-1 for Atrazine (A216H/T217A/T219E/A220S/D250S, AtzA mutant, substrate concentration 153 microM, enzyme concentration 10 nM, measuring absorbance of atrazine after reaction with pyridine at 436 nm); Thermotoga maritima [Scott 2009]
- 7.4 s-1 for Atrazine (A216H/T217A/T219E/A220S/D250S, site-directed mutagenesis, AtzA-variant 662, kinetic data obtained using 4.6 to 153 microM atrazine and 10 nM enzyme); Escherichia coli [Scott 2009]
- 8 s-1 for Atrazine (A216A/T217S/T219H/A220G/D250Y, site-directed mutagenesis, AtzA-variant 431, kinetic data obtained using 4.6 to 153 microM atrazine and 10 nM enzyme); Escherichia coli [Scott 2009]
- 8 s-1 for Atrazine (T217S/T219H/A220G/D250Y, AtzA mutant, substrate concentration 153 microM, enzyme concentration 10 nM, measuring absorbance of atrazine after reaction with pyridine at 436 nm); Thermotoga maritima [Scott 2009]
- 8.5 s-1 for Atrazine (A216S/T217D/T219G/A220S, AtzA mutant, substrate concentration 153 microM, enzyme concentration 10 nM, measuring absorbance of atrazine after reaction with pyridine at 436 nm); Thermotoga maritima [Scott 2009]
- 8.5 s-1 for Atrazine (A216S/T217D/T219G/A220S/D250D, site-directed mutagenesis, AtzA-variant 841, kinetic data obtained using 4.6 to 153 microM atrazine and 10 nM enzyme); Escherichia coli [Scott 2009]

Enzyme: EC 3.8.1.8: atrazine chlorohydrolase.
Class: Hydrolases > Acting on halide bonds > In carbon-halide compounds
Synonyms: atrazine chlorohydrolase, atrazine chlorohydrolase 2, atrazine dechlorinase, AtzA, AtzB, dechlorinase, atrazine (9CI), hydroxyatrazine N-ethylaminohydrolase, More, triazine hydrolase, TrZN
BRENDA pathways: degradation of aromatic, nitrogen containing compounds
KEGG pathways: Microbial metabolism in diverse environments
MetaCyc pathways: atrazine degradation I (aerobic); atrazine degradation III; deethylsimazine degradation; melamine degradation
Protein:
- Pseudomonas sp., Clavibacter michiganese, Clavibacter michiganese ATZ1, Agrobacterium tumefaciens, Agrobacterium tumefaciens J14a, Alcaligenes sp., Alcaligenes sp. SG1, Ralstonia sp., Ralstonia sp. M91-3, Rhizobium sp., Rhizobium sp. PATR, Paenarthrobacter nicotinovorans, Paenarthrobacter nicotinovorans HIM, Nocardia sp., Nocardioides sp., Nocardioides sp. C190, Thermotoga maritima, Aminobacter aminovorans, Haematococcus lacustris [De Souza 1995, De Souza 1996, De Souza 1998a, De Souza 1998b, Seffernick 2000, Bouquard 1997, Seffernick 2001, Aislabie 2005, Smith 2005, Kersante 2006, Smith 2006, Satsuma 2006, Scott 2009, Das 2012, Noor 2014, Guo 2016]
- Arthrobacter sp. strain MCM B-436; Arthrobacter sp. [Vaishampayan 2007]
- D; Ralstonia pickettii, Ralstonia pickettii D [Seffernick 2000]
- JM109; Escherichia coli, Escherichia coli JM109 [Scott 2009]
- Pseudomonas sp. starin ADP; Pseudomonas sp. [Seffernick 2007]
- containing plasmid pADP1::Tn5; Agrobacterium tumefaciens, Agrobacterium tumefaciens ST96-4 [Devers 2005]
- gene atzA; Pseudomonas sp. [Seffernick 2002]
- gene trzN; Paenarthrobacter aurescens, Paenarthrobacter aurescens TC1 [Seffernick 2010]
- A0A0F6QF26; Pseudomonas sp. EGD-AKN5 [Bhardwaj 2015]
- atzA (P72156); Pseudomonas sp. ADP [Benson 2018]
- atzA (P72156) (gene atzA); Pseudomonas sp. [Wang 2010, Peat 2015, Wang 2013, Vail 2015]
- atzA (Q8GG87) (gene atzA); Arthrobacter sp., Arthrobacter sp. AD1 [Wang 2010]
- T1Z209; Arthrobacter sp. DNS10 [Jiang 2020]

References:
[De Souza 1995] De Souza, M.L.; Wackett, L.P.; Boundy-Mills, K.L.; Mandelbaum, R.T.; Sadowsky, M.J. Cloning, characterization, and expression of a gene region from Pseudomonas sp. strain ADP involved in the dechlorination of atrazine (1995), Appl. Environ. Microbiol., 61, 3373-3378.
[De Souza 1996] De Souza, M.L.; Sadowsky, M.J.; Wackett, L.P. Atrazine chlorohydrolase from Pseudomonas sp. strain ADP: gene sequence, enzyme purification, and protein characterization (1996), J. Bacteriol., 178, 4894-4900.
[De Souza 1998a] De Souza, M.L.; Newcombe, D.; Alvey, S.; Crowley, D.E.; Hay, A.; Sadowsky, M.J.; Wackett, L.P. Molecular basis of a bacterial consortium: interspecies catabolism of atrazine (1998), Appl. Environ. Microbiol., 64, 178-184.
[De Souza 1998b] De Souza, M.L.; Seffernick, J.; Martinez, B.; Sadowsky, M.J.; Wackett, L.P. The atrazine catabolism genes atzABC are widespread and highly conserved (1998), J. Bacteriol., 180, 1951-1954.
[Seffernick 2000] Seffernick, J.; Johnson, G.; Sadowsky, M.J.; Wackett, L.P. Substrate specificity of atrazine chlorohydrolase and atrazine-catabolizing bacteria (2000), Appl. Environ. Microbiol., 66, 4247-4252.
[Bouquard 1997] Bouquard, C.; Ouazzani, J.; Prome, J.C.; Michel-Briand, Y.; Plesiat, P. Dechlorination of atrazine by Rhizobium sp. isolate (1997), Appl. Environ. Microbiol., 63, 862-866.
[Seffernick 2002] Seffernick, J.L.; McTavish, H.; Osborne, J.P.; de Souza, M.L.; Sadowsky, M.J.; Wackett, L.P. Atrazine chlorohydrolase from Pseudomonas sp. strain ADP is a metalloenzyme (2002), Biochemistry, 41, 14430-14437.
[Seffernick 2001] Seffernick, J.L.; de Souza, M.L.; Sadowsky, M.J.; Wackett, L.P. Melamine deaminase and atrazine chlorohydrolase: 98 percent identical but functionally different (2001), J. Bacteriol., 183, 2405-2410.
[Aislabie 2005] Aislabie, J.; Bej, A.K.; Ryburn, J.; Lloyd, N.; Wilkins, A. Characterization of Arthrobacter nicotinovorans HIM, an atrazine-degrading bacterium, from agricultural soil New Zealand (2005), FEMS Microbiol. Ecol., 52, 279-286.
[Smith 2005] Smith, D.; Alvey, S.; Crowley, D.E. Cooperative catabolic pathways within an atrazine-degrading enrichment culture isolated from soil (2005), FEMS Microbiol. Ecol., 53, 265-273.
[Kersante 2006] Kersante, A.; Martin-Laurent, F.; Soulas, G.; Binet, F. Interactions of earthworms with Atrazine-degrading bacteria in an agricultural soil (2006), FEMS Microbiol. Ecol., 57, 192-205.
[Smith 2006] Smith, D.; Crowley, D.E. Contribution of ethylamine degrading bacteria to atrazine degradation in soils (2006), FEMS Microbiol. Ecol., 58, 271-277.
[Satsuma 2006] Satsuma, K. Characterisation of new strains of atrazine-degrading Nocardioides sp. isolated from Japanese riverbed sediment using naturally derived river ecosystem (2006), Pest Manag. Sci., 62, 340-349.
[Devers 2005] Devers, M.; Henry, S.; Hartmann, A.; Martin-Laurent, F. Horizontal gene transfer of atrazine-degrading genes (atz) from Agrobacterium tumefaciens St96-4 pADP1::Tn5 to bacteria of maize-cultivated soil (2005), Pest Manag. Sci., 61, 870-880.
[Vaishampayan 2007] Vaishampayan, P.A.; Kanekar, P.P.; Dhakephalkar, P.K. Isolation and characterization of Arthrobacter sp. strain MCM B-436, an atrazine-degrading bacterium, from rhizospheric soil (2007), Int. Biodeter. Biodegrad., 60, 273-278.
[Seffernick 2007] Seffernick, J.L.; Aleem, A.; Osborne, J.P.; Johnson, G.; Sadowsky, M.J.; Wackett, L.P. Hydroxyatrazine N-ethylaminohydrolase (AtzB): an amidohydrolase superfamily enzyme catalyzing deamination and dechlorination (2007), J. Bacteriol., 189, 6989-6997.
[Scott 2009] Scott, C.; Jackson, C.J.; Coppin, C.W.; Mourant, R.G.; Hilton, M.E.; Russell, R.J.; Oakeshott, J.G. Atrazine chlorohydrolase: catalytic improvement and evolution (2009), Appl. Environ. Microbiol., 75, 2184-2191.
[Das 2012] Das, N.; Reardon, K. Fiber-optic biosensor for the detection of atrazine: characterization and continuous measurements (2012), Anal. Lett., 45, 251-261.
[Seffernick 2010] Seffernick, J.L.; Reynolds, E.; Fedorov, A.A.; Fedorov, E.; Almo, S.C.; Sadowsky, M.J.; Wackett, L.P. X-ray structure and mutational analysis of the atrazine chlorohydrolase TrzN (2010), J. Biol. Chem., 285, 30606-30614.
[Wang 2010] Wang, H.; Chen, X.; Xing, X.; Hao, X.; Chen, D. Transgenic tobacco plants expressing atzA exhibit resistance and strong ability to degrade atrazine (2010), Plant Cell Rep., 29, 1391-1399.
[Peat 2015] Peat, T.S.; Newman, J.; Balotra, S.; Lucent, D.; Warden, A.C.; Scott, C. The structure of the hexameric atrazine chlorohydrolase AtzA (2015), Acta Crystallogr. Sect. D, 71, 710-720.
[Wang 2013] Wang, Y.; Li, X.; Chen, X.; Chen, D. Directed evolution and characterization of atrazine chlorohydrolase variants with enhanced activity (2013), Biochemistry (Moscow), 78, 1104-1111.
[Noor 2014] Noor, S.; Changey, F.; Oakeshott, J.; Scott, C.; Martin-Laurent, F. Ongoing functional evolution of the bacterial atrazine chlorohydrolase AtzA (2014), Biodegradation, 25, 21-30.
[Vail 2015] Vail, A.; Wang, P.; Uefuji, H.; Samac, D.; Vance, C.; Wackett, L.; Sadowsky, M. Biodegradation of atrazine by three transgenic grasses and alfalfa expressing a modified bacterial atrazine chlorohydrolase gene (2015), Transgenic Res., 24, 475-488.
[Bhardwaj 2015] Bhardwaj, P.; Sharma, A.; Sagarkar, S.; Kapley, A. Mapping atrazine and phenol degradation genes in Pseudomonas sp. EGD-AKN5 (2015), Biochem. Eng. J., 102, 125-134 .
[Guo 2016] Guo, Y.; Zhao, P.; Zhang, W.; Li, X.; Chen, X.; Chen, D. Catalytic improvement and structural analysis of atrazine chlorohydrolase by site-saturation mutagenesis (2016), Biosci. Biotechnol. Biochem., 80, 1336-1343 .
[Jiang 2020] Jiang, Z.; Chen, J.; Li, J.; Cao, B.; Chen, Y.; Liu, D.; Wang, X.; Zhang, Y. Exogenous Zn2+ enhance the biodegradation of atrazine by regulating the chlorohydrolase gene trzN transcription and membrane permeability of the degrader Arthrobacter sp. DNS10 (2020), Chemosphere, 238, 124594 .
[Benson 2018] Benson, J.J.; Sakkos, J.K.; Radian, A.; Wackett, L.P.; Aksan, A. Enhanced biodegradation of atrazine by bacteria encapsulated in organically modified silica gels (2018), J. Colloid Interface Sci., 510, 57-68 .